Reaction: 2 H2O + NADP+ + Guattegaumerine <-> H+ + NADPH + O2 + 2 (R)-N-Methylcoclaurine (SABIO-RK)
Pathways: Isoquinoline alkaloid biosynthesis
KEGG Reaction: R05215